Pathway: dimethylallyl diphosphate biosynthesis
Organism: Enterobacter sp. (strain 638)

Class: Isoprenoid biosynthesis

Sub-pathway: dimethylallyl diphosphate from (2E)-4-hydroxy-3-methylbutenyl diphosphate
Step 1 of 1: 4-hydroxy-3-methylbut-2-enyl diphosphate reductase, gene ispH (Ent638_0587), UniProt A4W6E4, EC 1.17.7.4
  isopentenyl diphosphate + 2 oxidized [2Fe-2S]-[ferredoxin] + H2O = (2E)-4-hydroxy-3-methylbut-2-enyl diphosphate + 2 reduced [2Fe-2S]-[ferredoxin] + 2 H(+) [RHEA:24488]
  dimethylallyl diphosphate + 2 oxidized [2Fe-2S]-[ferredoxin] + H2O = (2E)-4-hydroxy-3-methylbut-2-enyl diphosphate + 2 reduced [2Fe-2S]-[ferredoxin] + 2 H(+) [RHEA:24825]
  Cofactors: [4Fe-4S] cluster
  Evidence for the pathway: by sequence model

Sub-pathway: dimethylallyl diphosphate from isopentenyl diphosphate
Step 1 of 1: Isopentenyl-diphosphate Delta-isomerase, gene idi (Ent638_3307), UniProt A4WE41, EC 5.3.3.2
  isopentenyl diphosphate = dimethylallyl diphosphate [RHEA:23284]
  Cofactors: Mg(2+), Mn(2+)
  Location: Cytoplasm
  Function: Catalyzes the 1,3-allylic rearrangement of the homoallylic substrate isopentenyl (IPP) to its highly electrophilic allylic isomer, dimethylallyl diphosphate (DMAPP).
  Evidence for the pathway: by sequence model
